MNXR124039: C4-dicarboxylate:proton symport

Reaction: 2 PMF (MNXM01) [side 1] + C4-dicarboxylate (MNXM45131) [side 1] = 2 PMF (MNXM01) [side 2] + C4-dicarboxylate (MNXM45131) [side 2]
Mass and charge balanced. Transport between compartments.
Compounds:
- PMF (MNXM01; mnx:PMF), H, charge 1, SMILES [H+]
- C4-dicarboxylate (MNXM45131; chebi:61336), C2O4*, charge -2, SMILES O=C([O-])[*]C(=O)[O-]

The same reaction in each source database:
- MetaCyc TRANS-RXN0-517 (C4-dicarboxylate:proton symport): a C4-dicarboxylate [outside] + 2 H+ [outside] <=> 2 H+ [inside] + a C4-dicarboxylate [inside]
- ModelSEED rxn46343 (C4-dicarboxylate:proton symport): 2 H+ [outside] + C4-dicarboxylates [outside] = 2 H+ [inside] + C4-dicarboxylates [inside]
